# PXN
Organism: Homo sapiens
Identifier: P49023
Protein name: Paxillin

Regulation collected from pathway and interaction resources:
- PTK2 (Focal adhesion kinase 1) activates PXN [Adhesome, BEL-Large-Corpus, BioGRID, CA1, Cui2007, HINT, HPRD, HPRD-phos, InnateDB, IntAct, KEGG, KEGG-MEDICUS, LMPID, Li2012, MPPI, NCI-PID, NetPath, PhosphoPoint, PhosphoSite, REACH, RLIMS-P, SIGNOR, SPIKE, Sparser, Wang, iPTMnet, phosphoELM; PMID 10330411, 10417825, 10455189, 10753828, 10764815, 10931187, 11113628, 11304546, 11514617, 11919182, 15494312, 16298995, 21741599, 7537852, 8922390, 9054445, 9422762, 9442086, 9756887, 10545505, 14527389, 22270917, 25795725, 32707033, 7561682, 11337490, 17389395, 18669648, 18707149, 20068231, 9230116, 9658172, 21034468, 10823820, 11774284, 12408869, 15107421, 15572663, 15592455, 15817476, 16094384, 16254239, 7615549, 11134073, 20489202, 12065577, 15252114, 26697169, 28415719, 33823745, 10354709, 15212693, 15688067, 18713649, 19138410, 19543320, 20473365, 20655620, 21281572, 22044652, 22581436, 22638989, 23209645, 23936270, 24364863, 24642576, 24885567, 25226367, 25268803, 25405379, 26053221, 26546726, 26700725, 27402964, 27542844, 27669437, 27708220, 28068967, 28214467, 28373581, 28427224, 28928239, 29127427, 30393912, 30571746, 7963537, 16713569]
- SRC (Proto-oncogene tyrosine-protein kinase Src) activates PXN [Adhesome, BEL-Large-Corpus, Cui2007, HINT, HPRD, KEGG-MEDICUS, Li2012, NetworKIN, PhosphoPoint, PhosphoSite, REACH, SIGNOR, SPIKE, Sparser, TCRcuration, Wang, iPTMnet, phosphoELM; PMID 10085298, 14665621, 2472406, 7525621, 25795725, 7534286, 10823820, 11695992, 11774284, 12408869, 15107421, 15572663, 15592455, 15817476, 16094384, 16254239, 17570479, 7537852, 7615549, 27447856, 15212693, 18363833, 19138410, 20103658, 22638989, 23457577, 24364863, 25182764, 25323586, 25405379, 26700725, 27669437, 27941878, 28214467, 28376152, 28626446, 32934005, 33561958, 33823745, 16713569, 23109003, 9636140]
- PTK6 (Protein-tyrosine kinase 6) activates PXN [HPRD, NetPath, PhosphoNetworks, PhosphoPoint, PhosphoSite, REACH, Sparser, Wang, dbPTM, iPTMnet, phosphoELM; PMID 10823820, 11774284, 12408869, 15107421, 15572663, 15592455, 15817476, 16094384, 16254239, 7537852, 7615549, 18676874, 21423176, 7493940, 19439179, 15951569, 16212419, 17081983, 17389395, 18083107, 19534553]
- PTK2B (Protein-tyrosine kinase 2-beta) inhibits PXN [Adhesome, Cui2007, ELM, HINT, HPRD, KEGG, LMPID, Lit-BM-17, NetPath, PhosphoPoint, REACH, SIGNOR, SPIKE, Sparser, Wang; PMID 11036077, 11820787, 9099734, 9366396, 9422762, 14527389, 19358827, 25174335, 32707033, 10980697, 9091579, 20116462, 22581436, 29438996, 30571746, 15263022, 16713569]
- ABL1 (Tyrosine-protein kinase ABL1) activates PXN [Adhesome, Cui2007, HPRD, PhosphoPoint, PhosphoSite, SPIKE, Sparser, Wang, iPTMnet; PMID 9603926, 10823820, 11774284, 12408869, 15107421, 15572663, 15592455, 15817476, 16094384, 16254239, 7537852, 7615549, 30360778, 11695992, 20841568, 16713569]
- CRK (Adapter molecule crk) activates PXN [Adhesome, BioGRID, CA1, Cui2007, ELM, HINT, HPRD, KEGG, SPIKE, Wang; PMID 10085298, 10329689, 10592173, 12198159, 12799422, 7525621, 7537852, 8662907, 27686861, 26656091, 16713569]
- EPHB1 (Ephrin type-B receptor 1) acts on PXN [HPRD, PhosphoPoint, PhosphoSite, REACH, Sparser; PMID 15107421, 10823820, 11774284, 12408869, 15572663, 15592455, 15817476, 16094384, 16254239, 7537852, 7615549]
- PAK1 (Serine/threonine-protein kinase PAK 1) activates PXN [Adhesome, CA1, Cui2007, HPRD, PhosphoPoint, PhosphoSite, REACH, SIGNOR, SPIKE, Sparser, Wang, iPTMnet; PMID 10330411, 11096073, 14580336, 16717130, 18986306, 25472536, 26598620, 27542844, 28214467, 31391572, 17440071]
- GIT1 (ARF GTPase-activating protein GIT1) inhibits PXN [Adhesome, HINT, HPRD, KEGG, SPIKE, Wang; PMID 10592173, 10896954, 11448998, 12153727, 12629171, 14523024, 16628223, 17467235, 16713569]
- PTPN12 (Tyrosine-protein phosphatase non-receptor type 12) inhibits PXN [Adhesome, HINT, HPRD, IntAct, Wang; PMID 10085298, 10400685, 10625692, 11950600, 19167335, 9497381, 33961781, 35271311]
- ILK (Scaffold protein ILK) acts on PXN [Adhesome, BioGRID, HINT, HPRD, KEGG, PhosphoPoint, Wang; PMID 10592173, 11304546, 11694518, 16936772, 17553790, 25852190, 26496610]
- BCAR1 (Breast cancer anti-estrogen resistance protein 1) acts on PXN [Adhesome, HPRD, REACH, Wang; PMID 11313252, 11577104, 8810278, 9418872, 9759889, 30462668]
- CSK (Tyrosine-protein kinase CSK) activates PXN [Adhesome, BioGRID, CA1, Cui2007, HPRD, HPRD-phos, IntAct, PhosphoPoint, PhosphoSite, SPIKE, Wang, iPTMnet, phosphoELM; PMID 11695992, 14665621, 7529872, 9890993, 17389395, 18707149]
- CRKL (Crk-like protein) activates PXN [Adhesome, HPRD, Wang; PMID 10592173, 11463817, 7493940, 8978305, 9710592]
- GIT2 (ARF GTPase-activating protein GIT2) acts on PXN [Adhesome, BioGRID, HINT, HPRD, IntAct, REACH, SPIKE, Wang; PMID 11251077, 11304546, 16628223, 22728435, 27669437]
- HGF (Hepatocyte growth factor) acts on PXN [REACH, Sparser, Wang; PMID 15494312, 23524339, 23549785, 26697169, 28475121]
- PTPN11 (Tyrosine-protein phosphatase non-receptor type 11) inhibits (majority of sources) or activates PXN [Adhesome, CA1, CancerCellMap, Cui2007, DEPOD, HPRD, IntAct, Lit-BM-17, NetPath, SPIKE, Wang; PMID 10082579, 10655584, 14665621, 8986614, 23397142]
- CDK5 (Cyclin-dependent kinase 5) activates PXN [HPRD, PhosphoSite, REACH, RLIMS-P, SIGNOR, Sparser, dbPTM, iPTMnet, phosphoELM; PMID 14970194, 18042622, 28214467, 28361970]
- FYN (Tyrosine-protein kinase Fyn) activates PXN [Adhesome, HPRD, PhosphoPoint, PhosphoSite, REACH, SPIKE, Wang, iPTMnet, phosphoELM; PMID 10804218, 7617039, 26881253, 16713569]
- MAPK1 (Mitogen-activated protein kinase 1) activates PXN [Adhesome, HPRD, NCI-PID, PhosphoPoint, PhosphoSite, Wang, iPTMnet, phosphoELM; PMID 10753946, 11784715, 14636584, 15494312]
- MAPK8 (Mitogen-activated protein kinase 8) activates PXN [Adhesome, HPRD, HPRD-phos, PhosphoPoint, PhosphoSite, REACH, RLIMS-P, SIGNOR, Sparser, Wang, iPTMnet; PMID 12853963, 20068231, 18713649, 23890137]
- CASP3 (Caspase-3) inhibits PXN [HPRD, SPIKE; PMID 11825902, 11447317, 11511102]
- HCK (Tyrosine-protein kinase HCK) activates PXN [Sparser, TCRcuration, Wang; PMID 16809022, 23109003, 9636140]
- MAPK14 (Mitogen-activated protein kinase 14) acts on PXN [HPRD, PhosphoSite, SIGNOR, TCRcuration, iPTMnet, phosphoELM; PMID 14970194, 22865050, 23109003]
- PAK2 (Serine/threonine-protein kinase PAK 2) acts on PXN [PhosphoSite, iPTMnet; PMID 23317503, 26598620, 32155329]
- PPP2CA (Serine/threonine-protein phosphatase 2A catalytic subunit alpha isoform) inhibits PXN [Adhesome, DEPOD, HPRD, Wang; PMID 10675325, 10985776, 12198769]
- FGR (Tyrosine-protein kinase Fgr) activates PXN [TCRcuration, Wang; PMID 23109003, 9636140]
- FN1 (Fibronectin) acts on PXN [Lit-BM-17, REACH, Wang; PMID 19738201, 20210243]
- LYN (Tyrosine-protein kinase Lyn) activates PXN [TCRcuration, Wang; PMID 23109003, 9636140]
- MAPK3 (Mitogen-activated protein kinase 3) acts on PXN [HPRD, NCI-PID, PhosphoPoint, PhosphoSite, iPTMnet, phosphoELM; PMID 11784715, 15494312]
- PAK4 (Serine/threonine-protein kinase PAK 4) acts on PXN [REACH, SIGNOR, Sparser, iPTMnet; PMID 20406887, 26598620]
- PIK3R1 (Phosphatidylinositol 3-kinase regulatory subunit alpha) activates PXN [Lit-BM-17, Wang; PMID 23397142, 25241761]
- PTPRO (Receptor-type tyrosine-protein phosphatase O) inhibits PXN [Adhesome, Wang; PMID 11238916, 19167335]
- PTPRT (Receptor-type tyrosine-protein phosphatase T) inhibits PXN [DEPOD, SIGNOR; PMID 20133777, 27447856]
- RNF5 (E3 ubiquitin-protein ligase RNF5) inhibits PXN [Adhesome, HPRD, SIGNOR, SPIKE; PMID 12861019, 17145710]
- VEGFA (Vascular endothelial growth factor A, long form) activates PXN [REACH, Wang; PMID 25405379, 33737879]
- CAPN1 (Calpain-1 catalytic subunit) inhibits (majority of sources) or activates PXN [Adhesome, Cui2007, Wang; PMID 7988702]
- GSK3A (Glycogen synthase kinase-3 alpha) acts on PXN [HPRD, PhosphoPoint; PMID 16537926]
- GSK3B (Glycogen synthase kinase-3 beta) acts on PXN [HPRD, PhosphoPoint; PMID 16537926]
- LCK (Tyrosine-protein kinase Lck) activates PXN [HPRD, PhosphoPoint, Wang; PMID 9488700]
- LIMK1 (LIM domain kinase 1) acts on PXN [Adhesome, HPRD, PhosphoPoint; PMID 15023529]
- MAP3K2 (Mitogen-activated protein kinase kinase kinase 2) inhibits PXN [SIGNOR; PMID 25190348]
- MATK (Megakaryocyte-associated tyrosine-protein kinase) acts on PXN [HPRD, PhosphoPoint; PMID 10080957]
- MET (Hepatocyte growth factor receptor) acts on PXN [REACH, Wang; PMID 28214467]
- PAK3 (Serine/threonine-protein kinase PAK 3) activates PXN [HPRD, PhosphoPoint, Wang; PMID 11096073]
- PDPK1 (3-phosphoinositide-dependent protein kinase 1) acts on PXN [Adhesome, HPRD, PhosphoPoint; PMID 14585963]
- PPP2CB (Serine/threonine-protein phosphatase 2A catalytic subunit beta isoform) acts on PXN [DEPOD; PMID 10675325]
- PTPRG (Receptor-type tyrosine-protein phosphatase gamma) activates PXN [SIGNOR; PMID 25624455]
- PTPRR (Receptor-type tyrosine-protein phosphatase R) inhibits PXN [SIGNOR; PMID 20133777]
- SDC4 (Syndecan-4) activates PXN [Adhesome, HPRD, KEGG; PMID 11805099]
- SYK (Tyrosine-protein kinase SYK) activates PXN [Adhesome, HPRD, PhosphoPoint, Wang; PMID 9590268]
- Signalling regulators without a cited paper, each acts on PXN: A0A059VC25, NLK, PRKCD [iPTMnet]
- Signalling regulators without a cited paper, each activates PXN: BLK, YES1 [HuRI, Wang]; CAPN2 [Cui2007]; CAPNS1, CXCL12, CXCR4, EZR, FLT1, FLT4, GDNF, GFRA1, GNB1, GNG2, IRS1, JAK2, MYH11, PECAM1, PIK3CA, PRKACA, RAC1, RAP1B, RET, RPS6KB1 [Wang]; KDR [KEGG, Wang]; MLC1, PIK3CG, RHOA [Cui2007, Wang]
- Signalling regulators without a cited paper, each inhibits PXN: CAST, GNAI1, GNAI2, GNAI3, GNAO1, GNAZ, PRKACB, PRKACG, PRKAR1A, PRKAR1B, PRKAR2A, PRKAR2B, RGS1 [Wang]
- AR (Androgen receptor) regulates transcription of PXN [HTRIdb; PMID 20610535]
- FOXP3 (Forkhead box protein P3) regulates transcription of PXN [HTRIdb; PMID 20554955]
- hsa-miR-212-3p targets the mRNA of PXN [miRTarBase; PMID 26693054]
- Phosphorylation at Tyr31 by PTK2 [BEL-Large-Corpus, HPRD, KEA, Li2012, NCI-PID, PhosphoSite, REACH, RLIMS-P, SIGNOR, Sparser, phosphoELM; PMID 11337490, 9658172, 10823820, 11774284, 12408869, 15107421, 15572663, 15817476, 16254239, 7537852, 10354709, 15212693, 15688067, 18713649, 19543320, 20473365, 20655620, 21281572, 22638989, 23936270, 24364863, 24642576, 25405379, 26053221, 26700725, 27402964, 27542844, 27669437, 27708220, 33823745, 7963537]; SRC [BEL-Large-Corpus, KEA, Li2012, REACH, Sparser; PMID 10823820, 11774284, 12408869, 15107421, 15572663, 15817476, 16254239, 17570479, 7537852, 15212693, 22638989, 24364863, 25182764, 25323586, 25405379, 25795725, 26700725, 27669437, 28214467, 33561958, 33823745]; PTK6 [HPRD, KEA, PhosphoNetworks, PhosphoSite, REACH, Sparser, dbPTM, phosphoELM; PMID 10823820, 11774284, 12408869, 15107421, 15572663, 15817476, 16254239, 7537852, 19439179, 19534553]; ABL1 [KEA, PhosphoSite, Sparser; PMID 10823820, 11774284, 12408869, 15107421, 15572663, 15817476, 16254239, 7537852, 30360778]; EPHB1 [KEA, REACH, Sparser; PMID 10823820, 11774284, 12408869, 15107421, 15572663, 15817476, 16254239, 7537852]
- Phosphorylation at Tyr40 by SRC [BEL-Large-Corpus, HPRD, KEA, Li2012, PhosphoSite, phosphoELM; PMID 11695992, 16254239, 15212693]; CSK [HPRD, KEA, PhosphoSite, phosphoELM; PMID 11695992]
- Phosphorylation at Ser83 by MAPK3 [HPRD, NCI-PID, PhosphoSite; PMID 11784715, 15494312]; MAPK1 [HPRD, NCI-PID, PhosphoSite; PMID 11784715, 15494312]
- Phosphorylation at Ser85 by CDK5 [HPRD, PhosphoSite, REACH, SIGNOR, Sparser, phosphoELM; PMID 14970194]; MAPK14 [HPRD, PhosphoSite, SIGNOR, phosphoELM; PMID 14970194]
- Dephosphorylation at Tyr88 by PTPRT [DEPOD, SIGNOR; PMID 20133777, 27447856]; PTPRR [SIGNOR; PMID 20133777]
- Phosphorylation at Tyr88 by SRC [BEL-Large-Corpus, HPRD, KEA, Li2012, PhosphoSite, REACH, SIGNOR, Sparser, phosphoELM; PMID 11695992, 16254239, 17570479, 15212693, 27447856]; CSK [HPRD, KEA, PhosphoSite, phosphoELM; PMID 11695992, 17389395, 18707149]; PTPRR [SIGNOR; PMID 20133777]; PTPRT [SIGNOR; PMID 27447856]
- Dephosphorylation at Tyr118 by PTPRG [SIGNOR; PMID 25624455]
- Phosphorylation at Tyr118 by PTK2 [BEL-Large-Corpus, HPRD, KEA, Li2012, NCI-PID, PhosphoSite, REACH, RLIMS-P, SIGNOR, Sparser, phosphoELM; PMID 17389395, 18669648, 18707149, 20068231, 9230116, 11774284, 15107421, 15572663, 15592455, 15817476, 16094384, 16254239, 7537852, 7615549, 10354709, 15212693, 15688067, 18713649, 19138410, 19543320, 20473365, 20655620, 21281572, 22044652, 22581436, 22638989, 23209645, 23936270, 24364863, 24885567, 25226367, 25268803, 25405379, 26053221, 26546726, 26700725, 27402964, 27542844, 27669437, 27708220, 28068967, 28214467, 28373581, 28427224, 28928239, 29127427, 30393912, 30571746, 33823745, 7963537]; SRC [BEL-Large-Corpus, KEA, Li2012, REACH, Sparser; PMID 11774284, 15107421, 15572663, 15592455, 15817476, 16094384, 16254239, 17570479, 7537852, 7615549, 15212693, 18363833, 19138410, 20103658, 22638989, 23457577, 24364863, 25323586, 25405379, 25795725, 26700725, 27669437, 27941878, 28214467, 28376152, 28626446, 32934005, 33823745]; PTK6 [HPRD, KEA, PhosphoNetworks, PhosphoSite, REACH, Sparser, dbPTM, phosphoELM; PMID 11774284, 15107421, 15572663, 15592455, 15817476, 16094384, 16254239, 7537852, 7615549, 19439179, 15951569, 16212419, 17081983, 17389395, 18083107, 19534553]; ABL1 [KEA, PhosphoSite, Sparser; PMID 11774284, 15107421, 15572663, 15592455, 15817476, 16094384, 16254239, 7537852, 7615549, 30360778]; EPHB1 [KEA, REACH, Sparser; PMID 11774284, 15107421, 15572663, 15592455, 15817476, 16094384, 16254239, 7537852, 7615549]; PTPRG [SIGNOR; PMID 25624455]; FYN [HPRD, PhosphoSite, phosphoELM]
- Phosphorylation at Ser126 by MAPK3 [HPRD, PhosphoSite, phosphoELM]; MAPK1 [HPRD, PhosphoSite, phosphoELM]
- Phosphorylation at Ser130 by MAPK3 [HPRD, PhosphoSite, phosphoELM]; MAPK1 [HPRD, PhosphoSite, phosphoELM]
- Phosphorylation at Ser178 by MAPK8 [HPRD, KEA, PhosphoSite, REACH, RLIMS-P, SIGNOR, Sparser; PMID 12853963, 20068231, 18713649, 23890137]
- Phosphorylation at Ser244 by CDK5 [PhosphoSite, REACH, RLIMS-P, Sparser, dbPTM; PMID 18042622, 28214467, 28361970]
- Phosphorylation at Ser258 by PAK1 [PhosphoSite]
- Phosphorylation at Ser272 by PAK4 [PhosphoSite, REACH, SIGNOR, Sparser; PMID 20406887, 26598620]; PAK1 [PhosphoSite, REACH, SIGNOR, Sparser; PMID 16717130, 26598620]; PAK2 [PhosphoSite]
- Phosphorylation at Ser274 by PAK2 [PhosphoSite]
- Binding partners, no direction known: APAF1 [Cui2007, Wang]; AR [Cui2007, HPRD, NetPath, SPIKE, Wang; PMID 12941817, 11518799]; ARF1 [Adhesome, Wang; PMID 9864369]; ARHGEF7 [Adhesome, HPRD, SPIKE; PMID 10330411, 12153727, 103304]; ASAP1 [Adhesome, BioGRID, DOMINO, HINT, HPRD, Wang; PMID 12149250, 16636290]; ASAP2 [Adhesome, HPRD, Wang; PMID 10749932, 12149250]; CEACAM1 [Adhesome, HPRD, InnateDB, Wang; PMID 11035932]; GAB1 [Adhesome, CA1, Cui2007, NetPath, SPIKE, Wang; PMID 14665621]; HSPA2 [Adhesome, Wang; PMID 14718530]; ITGA1 [Cui2007, Wang]; ITGA4 [Adhesome, BioGRID, HINT, HPRD, IntAct, Wang; PMID 11533025, 11919182, 12234367, 10604475, 21173240]; ITGA5 [Adhesome, Wang; PMID 10604475]; ITGA6 [Adhesome, HPRD, Wang; PMID 12033289]; ITGA9 [Adhesome, HPRD, Wang; PMID 11598204]; ITGAV [Adhesome, BioGRID, Wang; PMID 16600665]; ITGB1 [Adhesome, BioGRID, Cui2007, HPRD, Wang; PMID 10804218, 7657702]; ITGB3 [Adhesome, Cui2007, Wang; PMID 11683411]; NEDD9 [Adhesome, HPRD; PMID 10455189]; NF2 [Adhesome, HPRD, Wang; PMID 12118253]; NUDT16L1 [Adhesome, Wang; PMID 11805099]; PABPC1 [Adhesome, HPRD, Wang; PMID 11704675, 15831480]; PARVA [Adhesome, HINT, HPRD, IntAct, Lit-BM-17, Wang; PMID 11134073, 11304546, 18940607, 18508764]; PARVB [HINT, KEGG; PMID 22869380]; PKD1 [Adhesome, HPRD; PMID 11113628]; PLEKHN1 [HINT, HuRI; PMID 33961781]; PTEN [Adhesome, HPRD, Lit-BM-17; PMID 11857088, 23397142]; PTPN1 [Adhesome, SPIKE; PMID 9418872, 12799422]; PTPRH [Adhesome, HPRD; PMID 11278335]; PXN [HINT, HPRD, NetPath; PMID 22869380, 26087144, 14636584, 7566975]; RASA1 [Adhesome, HPRD, SPIKE, Wang; PMID 10092539, 12446743, 16713569]
- Binding partners, no direction known: SELE [HPRD, InnateDB; PMID 8609175]; SORBS1 [Adhesome, HINT, HPRD, Wang; PMID 17082770, 17462669]; SORBS3 [Adhesome, Wang; PMID 17082770]; SPTAN1 [Cui2007, Wang]; TGFB1I1 [Adhesome, SPIKE; PMID 11463817, 16713569]; TRIP6 [Adhesome, HPRD, SPIKE; PMID 14688263, 16713569]; TUBA1B [Adhesome, HPRD, Wang; PMID 10840040]; TUBA8 [HPRD, Wang; PMID 10840040]; TUBG1 [HPRD, SPIKE; PMID 10840040, 11950600, 16713569]; VCL [Adhesome, Cui2007, HINT, HPRD, KEGG, NetPath, SPIKE, Wang; PMID 10330411, 11304546, 7525621, 7534286, 8922390, 9054445, 7566975]

Intercellular roles and location: intracellular, intracellular intercellular related
SIGNOR pathways: Integrin Signaling; VEGF Signaling
NetPath pathways: Androgen receptor (AR); Epidermal growth factor receptor (EGFR); Gastrin; Interleukin-3 (IL-3); Interleukin-6 (IL-6); Oncostatin-M (OSM); Prolactin; T Cell Receptor (TCR); Thymic stromal lymphopoietin (TSLP); Transforming growth factor beta (TGF-beta) receptor
SignaLink pathways: T-cell receptor